Olfr919 (MGI:MGI:3030753)
Organism: Mus musculus
Type: Gene Ontology causal activity model

Annotated activities:
- Or8g51 acts causally upstream of or within sensory perception of smell [sequence alignment: PMID 14611657]
- Or8g51 acts causally upstream of or within G protein-coupled receptor signaling pathway [sequence alignment: PMID 14611657]
- Or8g51 has olfactory receptor activity [sequence alignment: PMID 14611657]
Other statements:
- Or8g51 (located in membrane) [sequence alignment: PMID 14611657]